Pathway figure: The main pathological changes in COVID-19 brains and related molecular pathways identified
Paper: Microglia dysfunction, neurovascular inflammation and focal neuropathologies are linked to IL-1- and IL-6-related systemic inflammation in COVID-19. Rebeka Fekete, et al. Nat Neurosci. 2025 Mar 6;28(3). PMC11893456, F8
Automatic matches of the figure's words to Homo sapiens gene names (unchecked): CD44, SPP1, CX3CR1, MPO, CASP8, NMNAT1, CX3CL1, AN

Caption: We showed that accumulation of viral antigens in intravascular immune cells and perivascular structures is associated with profound vascular inflammation, EPVS, impaired BBB function, increased PVM numbers, focal loss of microglial P2Y12R and CX3CR1–CX3CL1 axis defects at sites of severe neuropathologies that include disintegration of myelin and loss of synaptic proteins. Assessment of inflammatory changes by different, complementary approaches reveal the activation of PRRs (NLRs and TLRs), the development of an IL-1- and IL-6-related proinflammatory response in line with increased production of IL-18 and an antiviral type I IFN response with partially distinct characteristics in the CSF and the brain tissue. SnRNA-seq, proteomics and molecular anatomy data show markedly impaired cell–cell interactions and metabolic failure in the neurovascular unit, loss of core microglial gene signatures, microglial mitochondrial failure and cell death. Among these, we identified changes in the NAD biosynthetic pathway and the possible regulatory role of TGFα among other potentially contributing pathways, including altered SPP1–CD44 interactions or initiation of apoptotic cascades (via Caspase 8, EN-RAGE or other pathways). Of note, central viral load and inflammatory changes show strong association with those revealed in peripheral organs, including an IL-1- and IL-6-related proinflammatory response and production of downstream cytokines and chemokines, suggesting marked impact of systemic inflammatory mechanisms on central inflammation and related neuropathologies
